Organism: Homo sapiens
Category: Metabolite Pathway / Drug Action

## Summary
Butriptyline is an H1-antihistamine. H1-antihistamines interfere with the agonist action of histamine at the H1 receptor and are administered to attenuate inflammatory process in order to treat conditions such as allergic rhinitis, allergic conjunctivitis, and urticaria. H1-antihistamines act on H1 receptors in T-cells to inhibit the immune response, in blood vessels to constrict dilated blood vessels, and in smooth muscles of lungs and intestines to relax those muscles. Allergies causes blood vessel dilation which causes swelling (edema) and fluid leakage. Butriptyline inhibits the H1 histamine receptor on blood vessel endothelial cells. This normally activates the Gq signalling cascade which activates phospholipase C which catalyzes the production of Inositol 1,4,5-trisphosphate (IP3) and Diacylglycerol (DAG). Because of the inhibition, IP3 doesn't activate the release of calcium from the sarcoplasmic reticulum, and DAG doesn't activate the release of calcium into the cytosol of the endothelial cell. This causes a low concentration of calcium in the cytosol, and it, therefore, cannot bind to calmodulin. Calcium bound calmodulin is required for the activation of the calmodulin-binding domain of nitric oxide synthase. The inhibition of nitric oxide synthesis prevents the activation of myosin light chain phosphatase. This causes an accumulation of myosin light chain-phosphate which causes the muscle to contract and the blood vessel to constrict, decreasing the swelling and fluid leakage from the blood vessels caused by allergens.

## Proteins
Protein kinase C alpha type (PRKCA, P17252); Histamine H1 receptor (HRH1, P35367); Nitric oxide synthase, endothelial (NOS3, P29474); Voltage-dependent P/Q-type calcium channel subunit alpha-1A (CACNA1A, O00555); Voltage-dependent L-type calcium channel subunit beta-1 (CACNB1, Q02641); Voltage-dependent calcium channel subunit alpha-2/delta-2 (CACNA2D2, Q9NY47); Inositol 1,4,5-trisphosphate receptor type 1 (ITPR1, Q14643); Myosin light chain 3 (MYL3, P08590); Calmodulin-1 (CALM1, P0DP23); Myosin light chain kinase, smooth muscle (MYLK, Q15746); Phospholipase; Calmodulin

## Genes in the diagram
GNAQ, PLCB1, PPP1CB

## Compounds and other labels in the diagram
Activation; Calcium; Citrulline; diacylglycerol; FAD; Flavin Mononucleotide; Histamine; Hydrogen Ion; Inhibition; Inositol 1,4,5-trisphosphate; L-Arginine; Magnesium; Manganese; NADP; NADPH; Nitric oxide; Oxygen; Phosphatidylinositol 4,5-bisphosphate; Protein; Tetrahydrobiopterin; Water

## References
PMID 22035879, PMID 7913608, PMID 2174351, PMID 26499181, PMID 11752352, PMID 2890562, PMID 6387510, PMID 1678430, PMID 4074605, PMID 6449094, PMID 6385987, PMID 7925473, PMID 12508121, PMID 3417683, PMID 3357795, PMID 2789520, PMID 11118617

Pathway: Butriptyline H1-Antihistamine Blood Vessel Constriction Action Pathway (SMP0175063, PW176750)